Kaposi herpesvirus vIRF-1 inhibition of SIRT6 by preventing its deubiquitination (Human-Herpesvirus)
Organism: Homo sapiens, Human herpesvirus 8 strain GK18
Type: Gene Ontology causal activity model

Activities:
1. protein sequestering activity, enabled by vIRF-1 [PMID 37023208]
   input: SIRT6 [PMID 37023208]
   occurs in: host cell nucleus [PMID 37023208]
   part of: symbiont-mediated suppression of host innate immune response [PMID 37023208]
   removes input for (-) step 2 (USP10 cysteine-type deubiquitinase activity) [PMID 37023208]

2. cysteine-type deubiquitinase activity, enabled by USP10 [PMID 21962518]
   input: SIRT6 [PMID 37023208]
   occurs in: nucleus [PMID 20096447]
   part of: protein deubiquitination (part of innate immune response) [PMID 20096447]
   directly positively regulates (+) step 3 (SIRT6 DNA damage sensor activity) [PMID 21962518]

3. DNA damage sensor activity, enabled by SIRT6 [PMID 32538779]
   occurs in: chromatin [PMID 23892288]
   part of: chromatin remodeling (part of chromatin remodeling) [PMID 23892288]

Gene products: SIRT6, USP10, vIRF-1